Glutathione
Macaca fascicularis, Comparative Toxicogenomics Database, MeSH D005978

Interactions in context:
- GSTM2 protein affects the metabolism of [aflatoxin B1-2,3-oxide co-treated with Glutathione] (PMID 10869451)
